SynGO synapse annotation of Neurl1a
Organism: Mus musculus
Type: Gene Ontology causal activity model
Rationale: Figure 1: Neurl1 is expressed in the adult mouse forebrain and is localized in dendrites and at post-synaptic sites in hippocampal neurons. Figure 3: Overexpression of Neurl1 in the adult hippocampus results in enhanced learning and memory and increased synaptic plasticity. Figure 4: Neurl1 overexpression in the hippocampus increases the number of spines and functional synapses and the number of AMPAR subunits GluA1 and GluA2. Figure 5: Neurl1 interacts with and ubiquitinates CPEB3. Figure 6: Neurl1-dependent ubiquitination and ubiquitin modulate the activity of CPEB3 and increase CPEB3-dependent polyadenylation and translation of GluA1 and GluA2 leading to an increase of their protein levels. Figure 7: Neurl1 and ubiquitin increase spine number by modulating the translational activity of CPEB3. Authors summarize: "Taken together, our data suggest that the ability of Neurl1 to ubiquitinate CPEB3 is a limiting factor and facilitates hippocampal synaptic plasticity and hippocampal-dependent memory by modulating CPEB3 translational activity through ubiquitination with consequent induction of an increase of GluA1 and GluA2 protein levels and the formation of new spines.". Experimental description: suppl. M&M: "Immunohistochemistry - Three-month-old mice were anesthetized and perfused ..." antibody: "Affinity-purified rabbit polyclonal sera directed against an N-terminal peptide sequence of mouse Neurl1 (amino acids 27-42; peptide generated by Global Peptides), were produced by Covance." the specificity of the affinity purified anti-Neurl1 antibody was validated in Figure S1.

Annotated activities:
1. activity of Neurl1a [PMID 22153079]
   part of: regulation of postsynapse assembly (occurs in glutamatergic synapse (part of hippocampal formation)) [PMID 22153079]

Gene products: Neurl1a